L-arginine degradation via ADI pathway in Lentilactobacillus hilgardii (Lactobacillus hilgardii)

Class: Amino-acid degradation

Sub-pathway: carbamoyl phosphate from L-arginine
Step 1 of 2: Arginine deiminase, gene arcA, UniProt Q8G999, EC 3.5.3.6
  L-arginine + H2O = L-citrulline + NH4(+) [RHEA:19597]
  Location: Cytoplasm
  Evidence for the pathway: by sequence model
Step 2 of 2: Ornithine carbamoyltransferase, catabolic, gene arcB, UniProt Q8G998, EC 2.1.3.3
  carbamoyl phosphate + L-ornithine = L-citrulline + phosphate + H(+) [RHEA:19513]
  Cofactors: Ni(2+)
  Location: Cytoplasm
  Function: Involved in the catabolism of arginine. Catalyzes the phosphorolysis of citrulline, the reverse reaction of the biosynthetic one, yielding ornithine and carbamoyl phosphate which serve to generate ATP from ADP.
  Evidence for the pathway: curator inference (PMID:19666033)
